EC 5.1.3.10: CDP-paratose 2-epimerase (BRENDA)
Reaction: CDP-alpha-D-paratose = CDP-alpha-D-tyvelose
Class: Isomerases > Racemases and epimerases > Acting on carbohydrates and derivatives
Synonyms: Epimerase, cytidine diphosphoabequose, CDP abequose epimerase, CDP paratose epimerase, Cytidine diphosphoabequose epimerase, Cytidine diphosphodideoxyglucose epimerase, Cytidine diphosphoparatose epimerase, Cytidine diphosphate paratose-2-epimerase, CDP-abequose 2-epimerase, CDPabequose 2-epimerase, CDP-abequose epimerase, CDP-D-abequose 2-epimerase
KEGG pathways: Amino sugar and nucleotide sugar metabolism
MetaCyc pathways: CDP-tyvelose biosynthesis

Protein:
- Salmonella enterica subsp. enterica serovar Enteritidis, Yersinia pseudotuberculosis [Matsuhashi 1966, Matsuhashi 1967]
- mutant strains defective in CDP-D-abequose 2-epimerase activity; Salmonella durban [Sasaki 1974]

Natural substrates and products:
- biosynthesis of CDP-dideoxyhexoses. The specific O-antigen factors of group A and D1 Salmonella i.e. O-2 and O-9 factors, are related to 3,6-dideoxy-D-glucose and 3,6-dideoxy-D-mannose respectively; Salmonella durban [Sasaki 1974]

Substrates and products:
- CDP-3,6-dideoxy-D-glucose -> CDP-3,6-dideoxy-D-mannose; Salmonella durban, Yersinia pseudotuberculosis [Sasaki 1974, Matsuhashi 1967]
- CDP-3,6-dideoxy-D-glucose -> CDP-3,6-dideoxy-D-mannose (r); Salmonella enterica subsp. enterica serovar Enteritidis [Matsuhashi 1966]

Cofactors:
- NAD+ (stimulates, Km: 0.001 mM); Salmonella enterica subsp. enterica serovar Enteritidis [Matsuhashi 1966]

KM:
- 0.052 mM for CDP-3,6-dideoxy-D-mannose; Salmonella enterica subsp. enterica serovar Enteritidis [Matsuhashi 1966]
- 0.085 mM for CDP-3,6-dideoxy-D-glucose; Salmonella enterica subsp. enterica serovar Enteritidis [Matsuhashi 1966]

Specific activity:
- 0.025 µmol/min/mg; Salmonella enterica subsp. enterica serovar Enteritidis [Matsuhashi 1966]

pH optimum:
- 8-9; Salmonella enterica subsp. enterica serovar Enteritidis [Matsuhashi 1966]

pH range:
- 7-11.8 (7.0: about 35% of maximal activity, 11.8: about 40% of maximal activity); Salmonella enterica subsp. enterica serovar Enteritidis [Matsuhashi 1966]

References:
[Sasaki 1974] Sasaki, T.; Uchida, T. Mutants of group D1 Salmonella carrying the somatic antigen of group A organisms: evidence for the lack of cytidine diphosphate paratose-2-epimerase activity (1974), J. Bacteriol., 117, 13-18.
[Matsuhashi 1966] Matsuhashi, S. Enzymatic synthesis of cytidine diphosphate 3,6-dideoxyhexoses. II. Reversible 2-epimerization of cytidine diphosphate paratose (1966), J. Biol. Chem., 241, 4275-4282.
[Matsuhashi 1967] Matsuhashi, S.; Strominger, J.L. Enzymatic synthesis of cytidine diphosphate 3,6-dideoxyhexoses (1967), J. Biol. Chem., 242, 3494-3500.